Samrotecan (USAN/INN)
KEGG drug D12919

[Properties]
  Formula: C57H77N7O18
  Exact mass: 1147.5325
  Mol weight: 1148.26

[Efficacy]
  Antineoplastic, Topoisomerase I inhibitor

[Targets]
  TOP1

[Class]
  Antineoplastic
  DG01529  Topoisomerase inhibitor
  DG01526  Topoisomerase I inhibitor

[Classification]
  Drug groups > Antineoplastic > DG01529  Topoisomerase inhibitor > DG01526  Topoisomerase I inhibitor
  Target-based classification of drugs > Enzymes > Isomerases (EC5) > DNA topoisomerase > TOP1

[Cross-references]
  CAS: 2495742-34-0
  PubChem: 497621332
